Organism: Synechococcus sp. (strain CC9311)

Member: Guanylate kinase, gene gmk (sync_2153), UniProt Q0I868, EC 2.7.4.8
  GMP + ATP = GDP + ADP [RHEA:20780]
  dZMP + ATP = dZDP + ADP [RHEA:67640]
  Location: Cytoplasm
  Evidence for the pathway: by similarity
Member: Nucleoside diphosphate kinase, gene ndk (sync_2741), UniProt Q0I6J3, EC 2.7.4.6
  dZDP + ATP = dZTP + ADP [RHEA:67644]
  a 2'-deoxyribonucleoside 5'-diphosphate + ATP = a 2'-deoxyribonucleoside 5'-triphosphate + ADP [RHEA:44640]
  a ribonucleoside 5'-diphosphate + ATP = a ribonucleoside 5'-triphosphate + ADP [RHEA:18113]
  Cofactors: Mg(2+)
  Location: Cytoplasm
  Evidence for the pathway: by similarity

Pathway: Purine metabolism in Synechococcus sp. (strain CC9311).
